Representative image of the anti-angiogenic potential of autophagy
Distinct role of autophagy on angiogenesis: highlights on the effect of autophagy in endothelial lineage and progenitor cells. Mehdi Hassanpour, et al. Stem Cell Res Ther. 2018;9:305. PMC6225658, F2

Representative image of the anti-angiogenic potential of autophagy. Anti-angiogenic effect autophagy is initiated via the modulation of Wnt/β-catenin axis. The application of autophagy inducer, magnolol (Ery5), has an inhibitory effect on migration and tube formation properties in both human umbilical vein endothelial cells and apoptotic resistant cancer cells while chemical blocking of autophagy by 3-MA or gene silencing of Atg7 and LC3 reversed anti-angiogenic effect of autophagy VEGFR-2 levels and angiogenesis are reduced following endothelial dysfunction and exposure to advanced glycation end products (AGEs) accumulation under diabetic condition. Autophagy plays a key role in VEGFR-2 degradation and impaired angiogenesis. Gastrin-releasing peptide (GRP) and its receptor GRPR through PI3K-AKT pathway have a pivotal role in cancer-related angiogenesis. By antagonizing GRPR, pro-autophagic proteins are overexpressed and angiogenesis blocked by autophagy-mediated GRP degradation mechanism

Automatic matches of the figure's words to Homo sapiens gene names (unchecked): PEG3, WNT6, GRP
